Organism: Bacillus subtilis subsp. subtilis str. 168
Source: Abasy Atlas
Method: natural decomposition of the regulatory network into locally independent modules

Genes:
- ylaA: hypothetical protein
- ylaB: hypothetical protein
- ylaC: RNA polymerase sigma factor YlaC
- ylaD: anti-sigma-YlaC factor YlaD

Regulatory module: Module M93: DNA-templated transcription, initiation
Enriched processes: DNA-templated transcription, initiation (GO:0006352, q = 4.4e-02)
